Ortholog: magnesium/proton exchanger
KEGG ortholog K03452
Symbol: MHX

[Functional classification]
  KEGG Orthology (KO) > Brite Hierarchies > Protein families: signaling and cellular processes > Transporters
  Transporters > Other transporters > Electrochemical potential-driven transporters

[Genes in model organisms]
  Arabidopsis thaliana (thale cress): MHX
  Oryza sativa japonica (Japanese rice): 4330140, MHX1

[Cross-references]
  TC: 2.A.19.6

[References]
  Shaul O et al. Cloning and characterization of a novel Mg(2+)/H(+) exchanger. EMBO J 18:3973-80 (1999) doi:10.1093/emboj/18.14.3973
